Synechococcus elongatus PCC 7942: enzymatic reactions outside pathways, EC 5

Source: SynelCyc

Reactions:
- GDP-4-dehydro-6-deoxy-α-D-mannose <=> GDP-4-dehydro-6-L-deoxygalactose (EC 5; FCLEPIM-RXN)
   enzyme: GDP-fucose synthetase NAD dependent epimerase/dehydratase, encoded by wcaG (SYNPCC7942_1700)
